MIBiG BGC0001231: microsclerodermin

Organism: Jahnella sp. MSr9139 (NCBI taxon 1434086)
Biosynthetic class: NRPS, Type I (release by macrolactamization); PKS, Type I
Locus: KF657739.1, positions 1-62268. Evidence linking the locus to the compound: Knock-out studies
Annotation: completeness complete, quality questionable.

module 1 can have 1 or 2 iterations, both derivatives are found. Module 3 has 2 iterations as inferred from molecule structure.

Compounds
- microsclerodermin: C40H49ClN8O12, 868.3158 Da; SMILES O=C([C@@H](O)[C@H](NC(C[C@@H](O)CNC(CNC([C@@H](CC1=CNC2=C1C=CC(Cl)=C2)NC(CN(C(C3)=O)C)=O)=O)=O)=O)[C@H](O)[C@@H](O)C/C=C/C4=CC=CC=C4)N[C@H](C5)[C@@]3(O)NC5=O; bioactivity: antibacterial

Assembly line
Module 5 on mscF (NRPS type1): condensation (LCL) - adenylation selecting asparagine [Structure-based inference]
Module 7 on mscH (NRPS type1): condensation (LCL) - adenylation selecting glycine [Structure-based inference] - methyltransferase
Module 8 on mscH (NRPS type1): condensation (LCL) - adenylation selecting tryptophan [Structure-based inference] - epimerase
Module 9 on mscH (NRPS type1): condensation (DCL) - adenylation selecting glycine [Structure-based inference]
Module 10 on mscI (NRPS type1): condensation (LCL) - adenylation selecting glycine [Structure-based inference]
Module 1 on mscA (PKS modular): ketosynthase - acyltransferase - ketoreductase (stereochemistry A) - dehydratase - ligase - ACP. iterative
Module 2 on mscB (PKS modular): ketosynthase - acyltransferase. skipped
Module 3 on mscC (PKS modular): ketosynthase - acyltransferase - ketoreductase - ACP. iterative
Module 4 on mscD (PKS modular): ketosynthase - acyltransferase. iterative
Module 5 on mscF (PKS trans at starter): ACP
Module 6 on mscG (PKS modular): ketosynthase - acyltransferase - ketoreductase (stereochemistry A) - ACP
Module 11 on mscI (PKS modular): ketosynthase - acyltransferase - ketoreductase (stereochemistry A) - ACP

Genes, in cluster order
- mscK (AHB82060.1): MFS transporter. role: transport
- mscJ (AHB82061.1): Thioesterase II. predicted role: biosynthetic, additional; domain order Thioesterase
- mscA (AHB82062.1): polyketide synthase. role: scaffold biosynthesis; domain order CAL_domain - PKS_KR - PCP - PKS_KS(Hybrid-KS) - PKS_AT - PKS_DH - PKS_KR - PKS_PP
- mscB (AHB82063.1): polyketide synthase. role: scaffold biosynthesis; domain order PKS_KS(Hybrid-KS) - PKS_AT
- mscC (AHB82064.1): polyketide synthase. role: scaffold biosynthesis; domain order PKS_KS(Hybrid-KS) - PKS_AT - PKS_KR - PKS_PP
- mscD (AHB82065.1): polyketide synthase. role: scaffold biosynthesis; domain order PKS_KS(Hybrid-KS)
- mscM (AHB82066.1): Fe(II)/α-ketoglutarate dependent oxygenase. role: tailoring; domain order TauD
- mscN (AHB82067.1): methyltransferase. role: tailoring
- mscE (AHB82068.1): Putative Amidohydrolase
- mscF (AHB82069.1): non ribosomal peptide synthetase. role: scaffold biosynthesis; domain order PP-binding - Aminotran_3 - Condensation_LCL - AMP-binding - PCP
- mscG (AHB82070.1): polyketide synthase. role: scaffold biosynthesis; domain order PKS_KS(Hybrid-KS) - PKS_AT - PKS_KR - PCP
- mscH (AHB82071.1): non ribosomal peptide synthetase. role: scaffold biosynthesis; domain order Condensation_LCL - AMP-binding - nMT - PCP - Condensation_LCL - AMP-binding - PCP - Epimerization - TIGR01720 - Condensation_DCL - AMP-binding - PCP
- mscI (AHB82072.1): non ribosomal peptide synthetase/polyketide synthase. role: scaffold biosynthesis; domain order Condensation_LCL - AMP-binding - PCP - PKS_KS(Hybrid-KS) - PKS_AT - PKS_KR - PCP - Thioesterase
- mscL (AHB82073.1): tryptophan halogenase. role: tailoring; domains Trp_halogenase, DAO

References: PMID 24124771, PMID 18305355